Reaction: 2-oxoglutarate + N(6),N(6),N(6)-trimethyl-L-lysine + O2 = CO2 + succinate + (3S)-3-hydroxy-N(6),N(6),N(6)-trimethyl-L-lysine
Mass and charge balanced.

The same reaction in each source database:
- BiGG: CO2 CO2 + Succinate + 3-Hydroxy-N6,N6,N6-trimethyl-L-lysine = 2-Oxoglutarate + O2 O2 + N6,N6,N6-Trimethyl-L-lysine
- KEGG: N6,N6,N6-Trimethyl-L-lysine + 2-Oxoglutarate + Oxygen <=> (3S)-3-Hydroxy-N6,N6,N6-trimethyl-L-lysine + Succinate + CO2
- MetaCyc: N6,N6,N6-trimethyl-L-lysine + 2-oxoglutarate + dioxygen => 3-hydroxy-N6,N6,N6-trimethyl-L-lysine + succinate + CO2
- Rhea: N(6),N(6),N(6)-trimethyl-L-lysine + 2-oxoglutarate + O2 = (3S)-3-hydroxy-N(6),N(6),N(6)-trimethyl-L-lysine + succinate + CO2
- ModelSEED: O2 + 2-Oxoglutarate + N6,N6,N6-Trimethyl-L-lysine = CO2 + Succinate + 3-Hydroxy-N6,N6,N6-trimethyl-L-lysine
- VMH: O2 + 2-Oxoglutarate + N6,N6,N6-Trimethyl-L-lysine => Carbon dioxide + Succinate + 3-Hydroxy-N6,N6,N6-trimethyl-L-lysine

Names: Trimethyl lysine dioxygenase; Trimethyllysine dioxygenase; N6,N6,N6-trimethyl-L-lysine,2-oxoglutarate:oxygen oxidoreductase (3-hydroxylating); N6,N6,N6-Trimethyl-L-lysine,2-oxoglutarate:oxygen oxidoreductase (3-hydroxylating); (3-hydroxylating); 6-N,6-N,6-N-trimethyl-L-lysine,2-oxoglutarate:oxygen oxidoreductase (3-hydroxylating); N6,N6,N6-Trimethyl-L-lysine,2-oxoglutarate:oxygen oxidoreductase; R03451; TML hydroxylase; TML-alpha-ketoglutarate dioxygenase; trimethyllysine alpha-ketoglutarate dioxygenase; trimethyllysine dioxygenase; TRIMETHYLLYSINE-DIOXYGENASE-RXN.m
EC numbers: 1.14.11.8 (trimethyllysine dioxygenase)
Source identifiers: BiGG TMLOX_m, BiGG TMLYSOX, KEGG R03451, MetaCyc TRIMETHYLLYSINE-DIOXYGENASE-RXN, Rhea 14181, ModelSEED rxn02469, ModelSEED rxn27385, VMH TMLYSOX
MetaNetX MNXR104899
